Organism: Prochlorococcus marinus (strain MIT 9301)

Sub-pathway: protoheme from protoporphyrin-IX
Step 1 of 1: Ferrochelatase, gene hemH (P9301_05511), UniProt A3PBP9, EC 4.98.1.1
  heme b + 2 H(+) = protoporphyrin IX + Fe(2+) [RHEA:22584]
  Location: Cytoplasm
  Evidence for the pathway: by sequence model

Pathway: protoheme biosynthesis (porphyrin-containing compound metabolism) in Prochlorococcus marinus (strain MIT 9301).
